Pathway: coenzyme A biosynthesis
Organism: Bacillus mycoides (strain KBAB4) (Bacillus weihenstephanensis)

Class: Cofactor biosynthesis

Sub-pathway: CoA from (R)-pantothenate
Step 1 of 5: Type III pantothenate kinase, gene coaX (BcerKBAB4_0061), UniProt A9VN79, EC 2.7.1.33
  (R)-pantothenate + ATP = (R)-4'-phosphopantothenate + ADP + H(+) [RHEA:16373]
  Cofactors: NH4(+), K(+)
  Location: Cytoplasm
  Function: Catalyzes the phosphorylation of pantothenate (Pan), the first step in CoA biosynthesis.
  Evidence for the pathway: by sequence model
Step 4 of 5: Phosphopantetheine adenylyltransferase, gene coaD (BcerKBAB4_3756), UniProt A9VU91, EC 2.7.7.3
  (R)-4'-phosphopantetheine + ATP + H(+) = 3'-dephospho-CoA + diphosphate [RHEA:19801]
  Cofactors: Mg(2+)
  Location: Cytoplasm
  Evidence for the pathway: by sequence model
